smad3a (ZFIN:ZDB-GENE-000509-3)
GO-CAM causal activity model. Organism: Danio rerio.

Annotated activities:
- smad3a acts causally upstream of or within primitive hemopoiesis [PMID 28687631]
- smad3a acts causally upstream of or within mesoderm development [PMID 28687631]
- smad3a acts causally upstream of or within regulation of DNA-templated transcription [PMID 21159776]
- smad3a has protein binding; input tob1a [PMID 16890162]
- smad3a has sequence-specific DNA binding; input myf5 [PMID 21159776]